Relations of Homo sapiens NT5DC2 in Comparative Toxicogenomics Database, through Pathway Commons
Pathway Commons computed the links between genes from records about chemicals. Many just mean that two genes share a chemical or a treatment in the cited papers.

NT5DC2 has its expression controlled by NOG [PMID 27188386]; PIK3CA [PMID 20453058]; TGFB1 [PMID 30165855].
NT5DC2 has its state changed by OGA.
NT5DC2 is affected by 17beta-estradiol [PMID 19484750, 20106945, 30165855]; 2,2',4,4'-Tetrabromodiphenyl ether [PMID 19095052]; 2,3,7,8-tetrachlorodibenzodioxine [PMID 20106945, 33387578]; CGP 52608 [PMID 28238834]; Copper [PMID 20971185]; N(alpha)-methyl-L-tryptophan [PMID 31054353]; Selenium [PMID 19244175]; Vitamin E [PMID 19244175]; Zinc deficiency [PMID 22171008]; all-trans-retinoic acid [PMID 33167477]; atrazine [PMID 22378314, 25929836]; benzo[a]pyrene [PMID 27901495]; bisphenol A [PMID 21786754, 25181051, 30903817]; cadmium atom [PMID 35301059]; cannabidiol [PMID 33244087]; cobalt dichloride [PMID 19320972]; copper(II) sulfate [PMID 19549813]; cyclosporin A [PMID 25562108]; dorsomorphin [PMID 27188386]; doxorubicin [PMID 29803840]; enzyme inhibitor [PMID 23301498]; formaldehyde [PMID 23649840]; iron dichloride [PMID 35984750]; leflunomide [PMID 28988120]; methylmercury chloride [PMID 26272509, 27188386].
NT5DC2 is affected by paracetamol [PMID 22230336, 33387578]; paraquat [PMID 35182771]; phenylmercury acetate [PMID 26272509, 27188386]; potassium chromate [PMID 22714537]; sodium arsenite [PMID 28589171, 28595984, 34032870]; sodium dichromate [PMID 17685462]; sunitinib [PMID 31533062]; temozolomide [PMID 31758290]; thimerosal [PMID 27188386]; tunicamycin [PMID 22378314]; valproic acid [PMID 23179753, 29154799].
NT5DC2 is in a complex with RORA.